ferroheme o (cpd31681) in ModelSEED biochemistry

formula C49H56FeN4O5, charge -2, mass 836.852; SMILES C=CC1=C(C)C2=[N+]3C1=Cc1c(C)c(CCC(=O)[O-])c4[n]1[Fe-2]31[n]3c(c(C)c([C@@H](O)CC/C=C(\C)CC/C=C(\C)CCC=C(C)C)c3=C2)=CC2=[N+]1C(=C4)C(CCC(=O)[O-])=C2C; InChIKey NDGWOAYSTQOGFI-ARQJTVBPSA-L

Synonyms: Fe(II)-heme o; [3,3'-{7-ethenyl-12-[(1S,4E,8E)-1-hydroxy-5,9,13-trimethyltetradeca-4,8,12-trien-1-yl]-3,8,13,17-tetramethylporphyrin-2,18-diyl-kappa(4)N(21),N(22),N(23),N(24)}dipropanoato(4-)]iron

MetaCyc CPD-17063; ChEBI 60530

Formed in:
- H2O + Heme + Farnesyldiphosphate <=> PPi + ferroheme o (rxn47876, EC 2.5.1.141)
Consumed in:
- 2 O2 + 2 Donor-H2 + ferroheme o <=> 3 H2O + 2 Acceptor + ferroheme a (rxn45154, EC 1.14.18.M3)
- O2 + Donor-H2 + ferroheme o <=> H2O + Acceptor + ferroheme i (rxn46790)
- H2O + 2 Sulfur-Acceptors + ferroheme o <=> 2 H+ + 2 Donor-H2 + Fe(II)-heme a (rxn55456)
- H2O + Sulfur-Acceptors + ferroheme o <=> 2 H+ + Donor-H2 + ferroheme i (rxn55457)
- H2O + Acceptor + ferroheme o <=> Donor-H2 + ferroheme i (rxn57218)
- ferroheme o => H2O + ferroheme oT (rxn57821)
- H2O + 2 Acceptor + ferroheme o <=> ferroheme a + 2 Donor-H2 (rxn58412)